CUL5: pathway-derived functional interactions
Reactome functional interaction network. Organism: Homo sapiens.

CUL5 acts on [catalysis, same complex, shared input] RPS27A, UBA52, UBB, UBC.
CUL5 acts on [catalysis, shared input] UBE2D1, UBE2D2, UBE2D3.
CUL5 acts on [catalysis] CDC37, ERBB2, ERBIN, HSP90AA1, STAT2.
CUL5 is acted on by [catalysis] ADRM1, COPS2, COPS3, COPS4, COPS5, COPS6, COPS7A, COPS7B, COPS8, GPS1, PSMA1, PSMA2, PSMA3, PSMA4, PSMA5, PSMA6, PSMA7, PSMB1, PSMB2, PSMB3, PSMB4, PSMB5, PSMB6, PSMB7, PSMC1, PSMC2, PSMC3, PSMC4, PSMC5, PSMC6, PSMD1, PSMD11, PSMD12, PSMD13, PSMD14, PSMD2, PSMD3, PSMD6, PSMD7, PSMD8, SEM1.
CUL5 is functionally linked, without direction, to [same complex, shared input] APOBEC3G, CAND1, CCDC22, COMMD1, CSF3, CSF3R, DCUN1D1, ELOB, ELOC, HCK, JAK1, JAK2, LYN, NEDD8, RNF7, SOCS1, SOCS3, SYK, TYK2, UBE2F.
CUL5 is functionally linked, without direction, to [same complex] ANKRD9, ASB1, ASB10, ASB11, ASB12, ASB13, ASB14, ASB15, ASB16, ASB17, ASB18, ASB2, ASB3, ASB4, ASB5, ASB6, ASB7, ASB8, ASB9, CISH, LRRC41, NEURL2, RBX1, SOCS2, SOCS5, SOCS6, SPSB1, SPSB2, SPSB3, SPSB4, TULP4, WSB1, WSB2.